Organism: Homo sapiens

Complexes listed under this subunit:
- [this subunit] x4 [PDB; PDB:7dh6]

Subunit: PLRG1